Phosphatidylethanolamine biosynthesis in Caenorhabditis elegans

Class: Phospholipid metabolism

Sub-pathway: phosphatidylethanolamine from CDP-diacylglycerol
Step 2 of 2: Phosphatidylserine decarboxylase proenzyme, mitochondrial, gene psd-1, UniProt Q10949, EC 4.1.1.65
  a 1,2-diacyl-sn-glycero-3-phospho-L-serine + H(+) = a 1,2-diacyl-sn-glycero-3-phosphoethanolamine + CO2 [RHEA:20828]
  Cofactors: pyruvate
  Location: [Phosphatidylserine decarboxylase beta chain]: Mitochondrion inner membrane; Single-pass membrane protein; Intermembrane side. [Phosphatidylserine decarboxylase alpha chain]: Mitochondrion inner membrane; Peripheral membrane protein; Intermembrane side
  Evidence for the pathway: by sequence model

Sub-pathway: phosphatidylethanolamine from ethanolamine
Step 1 of 3: Choline kinase A2, gene cka-2, UniProt Q22942, EC 2.7.1.32, 2.7.1.82
  choline + ATP = phosphocholine + ADP + H(+) [RHEA:12837] PMID:12758145, PMID:14960577
  ethanolamine + ATP = phosphoethanolamine + ADP + H(+) [RHEA:13069] PMID:12758145
  Cofactors: Mg(2+)
  Regulation: Inhibited by Ca(2+). Mild inhibition by high levels of Mg(2+)(>10 mM) (PubMed:14960577).
  Function: Catalyzes the first step in phosphatidylcholine biosynthesis. May contribute to phosphatidylethanolamine biosynthesis. Phosphorylates choline and ethanolamine but the activity is much higher with choline.
  Evidence for the pathway: curator inference (PMID:12758145)
